salicylate degradation I (MetaCyc pathway)

1 reaction in ModelSEED biochemistry, ordered through shared intermediates.

1. NADH + O2 + 2 H+ + SALC => H2O + NAD + CO2 + Catechol
  salicylate,NADH:oxygen oxidoreductase (1-hydroxylating, decarboxylating), rxn00589; EC 1.14.13.1

Classes: Salicylate Degradation; Aromatic Compound Degradation; Degradation/Utilization/Assimilation

Contained in: superpathway of salicylate degradation; naphthalene degradation to acetyl-CoA; superpathway of aromatic compound degradation via 2-hydroxypentadienoate